Organism: Homo sapiens
Source: PhosphoSitePlus regulatory sites

Modified sites with a known effect (1):
- S148 phosphorylation: GVRQSRAsDKQTLLP | function: receptor internalization, altered; activity, inhibited | PMID 8187769; 8626701

Protein: CD3G (CD3 gamma subunit of T-cell receptor complex)
Protein type: Membrane protein, integral; Receptor, misc.
UniProt: P09693
